Ortholog: leupaxin
KEGG ortholog K24314
Symbol: LPXN

Functional classification
- KEGG Orthology (KO) > Brite Hierarchies > Protein families: signaling and cellular processes > Domain-containing proteins not elsewhere classified
- Domain-containing proteins not elsewhere classified > LIM domain-containing proteins > Paxillin family proteins

Genes in model organisms
- Homo sapiens (human): LPXN
- Mus musculus (house mouse): Lpxn
- Rattus norvegicus (rat): Lpxn
- Danio rerio (zebrafish): lpxn

References
- Lipsky BP et al. Leupaxin is a novel LIM domain protein that forms a complex with PYK2. J Biol Chem 273:11709-13 (1998) PMID:9565592
